3-(1,1-dimethyl-heptyl)-1-hydroxy-9-methoxy-benzo(c)chromen-6-one
Rattus norvegicus, Comparative Toxicogenomics Database, MeSH C500321

Effects on cell and tissue processes:
- 3-(1,1-dimethyl-heptyl)-1-hydroxy-9-methoxy-benzo(c)chromen-6-one inhibits the reaction [3-(2-hydroxy-4-(1,1-dimethylheptyl)phenyl)-4-(3-hydroxypropyl)cyclohexanol results in increased activation of adenylate cyclase activity], in HEK293 Cells (PMID 27927913)
- 3-(1,1-dimethyl-heptyl)-1-hydroxy-9-methoxy-benzo(c)chromen-6-one inhibits the reaction [3-(2-hydroxy-4-(1,1-dimethylheptyl)phenyl)-4-(3-hydroxypropyl)cyclohexanol inhibits the reaction [Colforsin results in increased cAMP metabolic process]], in HEK293 Cells (PMID 27927913)
- 3-(1,1-dimethyl-heptyl)-1-hydroxy-9-methoxy-benzo(c)chromen-6-one inhibits the reaction [3-(2-hydroxy-4-(1,1-dimethylheptyl)phenyl)-4-(3-hydroxypropyl)cyclohexanol inhibits the reaction [[Colforsin results in increased cAMP metabolic process] which results in increased abundance of Cyclic AMP]], in HEK293 Cells (PMID 27927913)
- 3-(1,1-dimethyl-heptyl)-1-hydroxy-9-methoxy-benzo(c)chromen-6-one inhibits the reaction [3-(2-hydroxy-4-(1,1-dimethylheptyl)phenyl)-4-(3-hydroxypropyl)cyclohexanol results in increased positive regulation of ERK1 and ERK2 cascade], in HEK293 Cells (PMID 27927913)
- 3-(1,1-dimethyl-heptyl)-1-hydroxy-9-methoxy-benzo(c)chromen-6-one inhibits the reaction [3-(2-hydroxy-4-(1,1-dimethylheptyl)phenyl)-4-(3-hydroxypropyl)cyclohexanol results in increased positive regulation of G protein-coupled receptor internalization], in HEK293 Cells (PMID 27927913)
- 3-(1,1-dimethyl-heptyl)-1-hydroxy-9-methoxy-benzo(c)chromen-6-one inhibits the reaction [[3-(2-hydroxy-4-(1,1-dimethylheptyl)phenyl)-4-(3-hydroxypropyl)cyclohexanol results in increased positive regulation of G protein-coupled receptor internalization] which results in increased uptake of CNR1 protein], in HEK293 Cells (PMID 27927913)
- 3-(1,1-dimethyl-heptyl)-1-hydroxy-9-methoxy-benzo(c)chromen-6-one inhibits the reaction [(3R)-((2,3-dihydro-5-methyl-3-((4-morpholinyl)methyl)pyrrolo-(1,2,3-de)-1,4-benzoxazin-6-yl)(1-naphthalenyl))methanone results in increased positive regulation of phospholipase C-activating G protein-coupled receptor signaling pathway], in HEK293 Cells (PMID 27927913)
